A compound

Properties:
  Formula: C20H21FN2O
  Exact mass: 324.1638
  Mol weight: 324.39

Reactions:
  this compound <=> Demethylcitalopram (R08343, EC 1.14.14.1, 1.14.14.-)
  this compound <=> Citalopram N-oxide (R08344, EC 1.14.14.1)
  this compound + Oxygen + H2O <=> Citalopram aldehyde + Dimethylamine + Hydrogen peroxide (R08346, EC 1.4.3.4)

Pathways:
  Drug metabolism - cytochrome P450 (map00982)

Name of this compound: Citalopram
KEGG compound C07572

Comment:
  Same as: D07704

Cross-references:
  CAS: 59729-33-8
  PubChem: 9775
  NIKKAJI: J18.081E
